RSA1-HIT1, C/D snoRNP assembly complex
Organism: Saccharomyces cerevisiae S288C
Complex Portal accession: CPX-26746
Also called: snoRNP biogenesis complex
Assembly: Heterodimer

Box C/D small nucleolar ribonucleoproteins (snoRNP) biogenesis complex. The complex interacts with R2TP co-chaperone complex (CPX-1814) and BCD1 (P38772) and recruits the core box C/D snoRNP protein, SNU13 (P39990). This is an essential early step in the biogenesis of snoRNPs, initiating the hierarchical assembly of snoRNPs and thus ensuring correct snoRNP-dependent 2'-O-methyltransferase activity.

Properties: The complex is stabilized by extensive alpha-helical interactions; five alpha-helices of HIT1 form a claw-like structure that clamps helix alpha-1 of RSA1 (residues 317-352). Helix alpha-2 of RSA1 packs against the exposed surface of HIT1 helix alpha-3, with RSA1 helix alpha-1 (residues 320-334) forming the architectural core of the heterodimer.

Gene Ontology: nucleus (GO:0005634); ribosome biogenesis (GO:0042254); box C/D snoRNP assembly (GO:0000492)

Components:
HIT1 (Protein HIT1, UniProt P46973), 1 copy
RSA1 (Ribosome assembly 1 protein, UniProt Q08932), 1 copy

PDB structures: 2MJF
Evidence: physical interaction evidence used in manual assertion (ECO:0000353); intact:EBI-10957028
References: PMID 25170085, PMID 33767140